(6S)-6-beta-Hydroxy-1,4,5,6-tetrahydronicotinamide-adenine dinucleotide 2'-phosphate (cpd02980) in ModelSEED biochemistry

formula C21H28N7O18P3, charge -4, mass 760.0; SMILES NC(=O)C1=CN([C@@H]2O[C@H](COP(=O)([O-])OP(=O)([O-])OC[C@H]3O[C@@H](n4cnc5c(N)ncnc54)[C@H](OP(=O)([O-])[O-])[C@@H]3O)[C@@H](O)[C@H]2O)[C@@H](O)CC1; InChIKey SZKXTJUOKARGIY-VPHRTNKSSA-J

Synonyms: (6S)-6?-hydroxy-1,4,5,6-tetrahydronicotinamide-adenine dinucleotide phosphate; (6S)-6beta-Hydroxy-1,4,5,6-tetrahydronicotinamide-adenine dinucleotide 2'-phosphate; (6S)-6beta-Hydroxy-1,4,5,6-tetrahydronicotinamide-adenine dinucleotide phosphate; (6S)-6beta-hydroxy-1,4,5,6-tetrahydronicotinamide-adenine dinucleotide phosphate; (6S)-NADPHX; (S)-NADPHX; (S)-NADPH-hydrate

KEGG C04899; MetaCyc CPD0-2474; ChEBI 64076

Formed in:
- (R)-NADPHX <=> (6S)-6-beta-Hydroxy-1,4,5,6-tetrahydronicotinamide-adenine dinucleotide 2'-phosphate (rxn23415, EC 5.1.99.-, 5.1.99.6)
- H2O + NADPH <=> (6S)-6-beta-Hydroxy-1,4,5,6-tetrahydronicotinamide-adenine dinucleotide 2'-phosphate (rxn54279)
Consumed in:
- ATP + (6S)-6-beta-Hydroxy-1,4,5,6-tetrahydronicotinamide-adenine dinucleotide 2'-phosphate => NADPH + ADP + Phosphate + H+ (rxn23413, EC 4.2.1.93)
- ADP + (6S)-6-beta-Hydroxy-1,4,5,6-tetrahydronicotinamide-adenine dinucleotide 2'-phosphate => NADPH + Phosphate + AMP + H+ (rxn23414, EC 4.2.1.-, 4.2.1.136)